# Adenocarcinoma
Organism: Homo sapiens
Source: UniProt tissue, tissue

Members (4):
1. AKR7A3, GAL3ST1, SDCBP, XAGE1B